Bioenergetic trade-offs can reveal the path to superior microbial CO2 fixation pathways
Bioenergetic trade-offs can reveal the path to superior microbial CO2 fixation pathways. Ahmed Taha, et al. mSystems. 2025 Feb;10(2). PMC11834467, F8

Overview of the postulated carbon fixation pathways analyzed

Possible Homo sapiens genes, matched automatically to the figure's text: SEMA6A, DECR1, ATP8A2, WDTC1, BRCA2, FANCD2, PSEN1, TH
